Curated chemical-gene interactions, Comparative Toxicogenomics Database
Organism: organism not stated

Interactions in context:
- the compound binds to and results in decreased activity of ADORA2A protein (PMID 17167068, 19416678, 21214204)

Compound: ZM 241385 (MeSH C097270)
